EC 3.4.21.61: Kexin (BRENDA) (part 1 of 3)
Reaction: Cleavage of -Lys-Arg-/- and -Arg-Arg-/- bonds to process yeast alpha-factor pheromone and killer toxin precursors
Class: Hydrolases > Acting on peptide bonds (peptidases) > Serine endopeptidases
Synonyms: More, Yeast KEX2 protease, Proteinase yscF, Paired-basic endopeptidase, adrenorphin-Gly-generating enzyme, endoproteinase Kex2p, Gene KEX2 dibasic proteinase, Kex 2p proteinase, Kex2 endopeptidase, Kex2 endoprotease, Kex2 endoproteinase, Kex2 protease, Kex2 proteinase, Kex2-like endoproteinase, Kex2-like precursor protein processing endoprotease, Prohormone-processing endoprotease, Prohormone-processing KEX2 proteinase, Prohormone-processing proteinase, Proprotein convertase, Protease KEX2, Proteinase Kex2p, Proteinase, prohormone-processing, EC 3.4.22.23, PC1, PC2, proprotein processing protease, prohormone processing protease, Kex2-660, proprotein convertase 1/3, PC1/3, prohormone convertase 1, prohormone convertase 2, kexin, prohormone convertase 1/3, proprotein convertase subtilisin/kexin type 9, PCSK9, Kex2p, proprotein convertase Kex2, Kex2, ASP, BLI-4, PC 1/3, proprotein convertase subtilisin kexin type 9, proprotein convertase subtilisin kexin-9, pro-protein convertase subtilisin/kexin type 9, proprotein convertase subtilisin-like/kexin type 9, PCSK type 9, NARC-1, proprotein convertase subtilisin/kexin type 9 (PCSK9)Proprotein convertase subtilisin/kexin type 9, plasma proprotein convertase subtilisin-kexin type 9, proprotein convertase subtilisin/kexin type 6, PCSK6, HuPCSK6, proprotein convertase subtilisin/kexin 6, corin activating enzyme

Steiner, D.F.; Smeekens, S.P.; Ohagi, S.; Chan, S.J. The new enzymology of precursor processing endoproteases (1992), J. Biol. Chem., 267, 23435-23438.
Organisms: Saccharomyces cerevisiae
Natural substrates and products: alpha-mating factor + H2O -> ? (cleavage of dibasic sites); Killer toxin precursors + H2O -> ? (cleavage of dibasic sites)
Substrates and products: Protein + H2O -> ? (specificity: preference for Lys-Arg, while Arg-Arg, Pro-Arg, Ala-Arg, and Thr-Arg are equally rapidly cleaved but with higher Km); Protein + H2O -> ? (autocatalytic activation at an internal Lys108-Arg109); Protein + H2O -> ? (cleaves a wide variety of precursors from higher eukaryotes including prohormones, such as proinsulin and proopiomelanocortin, as well as precursors of constitutively secreteted proteins, such as proalbumin)
Metals and ions: Ca2+ (required); Ca2+ (1 mM)
pH optimum: 6.5-9.5
Temperature optimum: 37 °C (assay at)
Names used: similar enzymes occurs in mammals

Fuller, R.S.; Brake, A.; Thorner, J. Yeast prohormone processing enzyme (KEX2 gene product) is a Ca2+-dependent serine protease (1989), Proc. Natl. Acad. Sci. USA, 86, 1434-1438.
Organisms: Saccharomyces cerevisiae, Saccharomyces cerevisiae overproducing
Protein: overproducing strain [Saccharomyces cerevisiae, Saccharomyces cerevisiae overproducing]
Natural substrates and products: Precursor protein of the mating hormone alpha-factor of Saccharomyces cerevisiae + H2O -> ? (processing) [Saccharomyces cerevisiae, Saccharomyces cerevisiae overproducing]
Substrates and products: a variety of trypsin substrates containing only one basic amino acid [Saccharomyces cerevisiae, Saccharomyces cerevisiae overproducing]; cleaves peptide substrates at both Lys-Arg and Arg-Arg sites, not: benzyloxycarbonyl-Lys-Arg 4-nitroanilide, benzyloxycarbonyl-Arg-Arg 4-nitroanilide [Saccharomyces cerevisiae, Saccharomyces cerevisiae overproducing]; Protein + H2O -> ? [Saccharomyces cerevisiae, Saccharomyces cerevisiae overproducing]
Metals and ions: Ca2+ (reactivates after EDTA or EGTA treatment) [Saccharomyces cerevisiae]
Inhibitors (-): Ala-Lys-Arg chloromethyl ketone [Saccharomyces cerevisiae]; diisopropyl fluorophosphate [Saccharomyces cerevisiae]; EDTA [Saccharomyces cerevisiae]; EGTA [Saccharomyces cerevisiae]; L-1-tosylamido-2-phenylethyl chloromethyl ketone; Nalpha-(p-tosyl)lysine chloromethyl ketone; not: 1,10-phenanthroline; trans-epoxysuccinate compounds [Saccharomyces cerevisiae]; phenylmethylsulfonyl fluoride (not) [Saccharomyces cerevisiae]
Localisation: membrane [Saccharomyces cerevisiae]
Purification: partial [Saccharomyces cerevisiae]

Achstetter, T.; Wolf, D.H. Hormone processing and membrane-bound proteinases in yeast (1985), EMBO J., 4, 173-177.
Organisms: Saccharomyces cerevisiae
Natural substrates and products: Precursor protein of the mating hormone alpha-factor of Saccharomyces cerevisiae + H2O -> ? (processing)
Substrates and products: Benzyloxycarbonyl-Tyr-Lys-Arg 4-nitroanilide + H2O -> ?; Protein + H2O -> ? (precursor protein of the mating hormone alpha-factor of Saccharomyces cerevisiae)
Metals and ions: Ca2+ (required)
Inhibitors (-): DTT; EDTA; EGTA; HgCl2; Mercurials; phenylmethylsulfonyl fluoride (not); ZnCl2
Localisation: membrane
pH optimum: 7.2 (benzyloxycarbonyl-Tyr-Lys-Arg 4-nitroanilide)

Julius, D.; Brake, A.; Blair, L.; Kunisawa, R.; Thorner, J. Isolation of the putative structural gene for the lysine-arginine-cleaving endopeptidase required for processing of yeast prepro-alpha-factor (1984), Cell, 37, 1075-1089.
Organisms: Saccharomyces cerevisiae
Natural substrates and products: Precursor protein of the mating hormone alpha-factor of Saccharomyces cerevisiae + H2O -> ? (processing)
Substrates and products: Protein + H2O -> ? (precursor protein of the mating hormone alpha-factor of Saccharomyces cerevisiae)
Localisation: membrane
Cloning: isolation of the structural gene

Mizuno, K.; Nakamura, T.; Oshima, T.; Tanaka, S.; Matsuo, H. Characterization of KEX2-encoded endopeptidase from yeast Saccharomyces cerevisiae (1989), Biochem. Biophys. Res. Commun., 159, 305-311.
Organisms: Saccharomyces cerevisiae
Protein: cloned KEX2 gene introduced into the kex2 mutant cells and the KEX2 gene product expressed in these cells
Substrates and products: N-tert-butyloxycarbonyl-Gly-Lys-Arg 4-methylcoumarin 7-amide + H2O -> N-tert-butyloxycarbonyl-Gly-Lys-Arg + 7-amino-4-methylcoumarin (59.2% of the activity with tert-butyloxycarbonyl-Gln-Arg-Arg 4-methylcoumarin 7-amide); Protein + H2O -> ? (specificity towards the carbonyl side of Lys-Arg, Arg-Arg and Pro-Arg sequences); tert-Butyloxycarbonyl-Ala-Pro-Arg 4-methylcoumarin 7-amide + H2O -> ? (17% of the activity with tert-butyloxycarbonyl-Gln-Arg-Arg 4-methylcoumarin 7-amide); tert-butyloxycarbonyl-Gln-Arg-Arg 4-methylcoumarin 7-amide + H2O -> tert-butyloxycarbonyl-Gln-Arg-Arg + 7-amino-4-methylcoumarin; tert-Butyloxycarbonyl-Leu-Arg-Arg 4-methylcoumarin 7-amide + H2O -> ? (116% of the activity with tert-butyloxycarbonyl-Gln-Arg-Arg 4-methylcoumarin 7-amide); tert-Butyloxycarbonyl-Leu-Lys-Arg 4-methylcoumarin 7-amide + H2O -> ? (92.8% of the activity with tert-butyloxycarbonyl-Gln-Arg-Arg 4-methylcoumarin 7-amide); tert-Butyloxycarbonyl-Val-Pro-Arg 4-methylcoumarin 7-amide + H2O -> ? (38% of the activity with tert-butyloxycarbonyl-Gln-Arg-Arg 4-methylcoumarin 7-amide)
Metals and ions: Ca2+ (required)
Inhibitors (-): diisopropyl fluorophosphate; HgCl2; leupeptin; p-chloromercuribenzoate; pepstatin A; phenylmethylsulfonyl fluoride; ZnCl2
pH optimum: 5.5 (tert-butyloxycarbonyl-Gln-Arg-Arg 4-methylcoumarin 7-amide)
Temperature optimum: 37 °C (assay at)
Cloning: cloned KEX2 gene introduced into the kex2 mutant cells and the KEX2 gene product expressed in these cells
Purification: partial

Mizuno, K.; Nakamura, T.; Ohshima, T.; Tanaka, S.; Matsuo, H. Yeast KEX2 genes encodes an endopeptidase homologous to subtilisin-like serine proteases (1988), Biochem. Biophys. Res. Commun., 156, 246-254.
Organisms: Saccharomyces cerevisiae
Natural substrates and products: Precursor protein of the mating hormone alpha-factor of Saccharomyces cerevisiae + H2O -> ? (processing)
Substrates and products: Protein + H2O -> ?
Metals and ions: Ca2+ (required)
Localisation: membrane
Names used: a subtilisin homologue

Angliker, H.; Wikstrom, P.; Shaw, E.; Brenner, C.; Fuller, R.S. The synthesis of inhibitors for processing proteinases and their action on the Kex2 proteinase of yeast (1993), Biochem. J., 293, 75-81.
Organisms: Saccharomyces cerevisiae
Substrates and products: Protein + H2O -> ?
Inhibitors (-): D-Tyr-Ala-Lys-Arg-CH2Cl; D-Tyr-Pro-Gly-Lys-Arg-CH2Cl; Decanoyl-Arg-Ala-Lys-Arg-CH2Cl; Decanoyl-Arg-Glu(OMe)-Lys-Arg-CH2Cl; Decanoyl-Phe-Ala-Lys-Arg-CH2Cl; Peptidyl chloromethanes; Phe-Ala-Lys-Arg-CH2Cl; Pro-norvaline-Tyr-Lys-Arg-CH2Cl; Tyr-Ala-Arg-Ala-Lys-Arg-CH2Cl
Names used: similar enzymes occurs in mammals

Brenner, C.; Bevan, A.; Fuller, R.S. Biochemical and genetic methods for analyzing specificity and activity of a precursor-processing enzyme: yeast Kex2 protease, kexin (1994), Methods Enzymol., 244, 152-167.
Organisms: Saccharomyces cerevisiae
Natural substrates and products: Precursor protein of the mating hormone alpha-factor of Saccharomyces cerevisiae + H2O -> ? (processing)
Substrates and products: Protein + H2O -> ?
Metals and ions: Ca2+ (required)
pH stability: 5 (37°C, t1/2: 36 min in sodium acetate buffer); 5.5 (37°C, t1/2: 5 min in Na-MES buffer); 6 (37°C, 18 min in Na-MES buffer); 6.5 (37°C, t1/2: 17 min in Na-MES buffer); 7 (37°C, t1/2: 250 min in Bis-Tris-HCl buffer, 6 min in Na-HEPES buffer); 7.5 (37°C, t1/2: 22 min in Na-HEPES buffer); 8 (37°C, t1/2: 5 min in Na-HEPES buffer); 8.5 (37°C, t1/2: 44 min in Na-Bicine buffer); 9 (37°C, 17 min in Na-Bicine buffer); 9.5 (37°C, t1/2: 2 min)
Purification: partial

Rockwell, N.C.; Krysan, D.J.; Fuller, R.S. Synthesis of Peptidyl Methylcoumarin Esters as Substrates and Active-Site Titrants for the Prohormone Processing Proteases Kex2 and PC2 (2000), Anal. Biochem., 280, 201-208.
Organisms: Saccharomyces cerevisiae
Protein: yeast
Substrates and products: benzyloxycarbonyl-Ala-Tyr-Lys-Lys 4-methylcoumarin 7-amide + H2O -> 7-amino-4-methylcoumarin + benzyloxycarbonyl-Ala-Tyr-Lys-Lys; benzyloxycarbonyl-Nle-Tyr-Lys-Lys 4-methylcoumarin 7-amide + H2O -> 7-amino-4-methylcoumarin + Cbz-Nle-Tyr-Lys-Lys
KM: 0.023 mM for benzyloxycarbonyl-Ala-Tyr-Lys-Lys 4-methylcoumarin 7-amide (pH 7.0, 21°C)
kcat: 2640 s-1 for benzyloxycarbonyl-Ala-Tyr-Lys-Lys 4-methylcoumarin 7-amide (pH 7.0, 21°C)
Names used: prohormone processing protease

Rockwell, N.C.; Fuller, R.S. Interplay between S1 and S4 subsites in Kex2 protease: Kex2 exhibits dual specificity for the P4 side chain (1998), Biochemistry, 37, 3386-3391.
Organisms: Saccharomyces cerevisiae
Protein: yeast, strain X-2180, haploid cells
Substrates and products: Ac-(beta-cyclohexyl)alanineYKK 4-methylcoumarin 7-amide + H2O -> 7-amino-4-methylcoumarin + Ac-(beta-cyclohexyl)alanineYKK; Ac-alpha-aminobutyric acid-YKK 4-methylcoumarin 7-amide + H2O -> 7-amino-4-methylcoumarin + Ac-alpha-aminobutyric acid-YKK; Ac-Arg-Tyr-Lys-Lys 4-methylcoumarin 7-amide + H2O -> 7-amino-4-methylcoumarin + Ac-Arg-Tyr-Lys-Lys; Ac-AYKK 4-methylcoumarin 7-amide + H2O -> 7-amino-4-methylcoumarin + Ac-AYKK; Ac-AYKR 4-methylcoumarin 7-amide + H2O -> 7-amino-4-methylcoumarin + Ac-AYKR; Ac-Cit-Tyr-Lys-Lys 4-methylcoumarin 7-amide + H2O -> 7-amino-4-methylcoumarin + Ac-Cit-Tyr-Lys-Lys 4-methylcoumarin (this substrate is cleaved poorly); Ac-CYKK 4-methylcoumarin 7-amide + H2O -> 7-amino-4-methylcoumarin + Ac-CYKK; Ac-FYKK 4-methylcoumarin 7-amide + H2O -> 7-amino-4-methylcoumarin + Ac-FYKK; Ac-Nle-YKK 4-methylcoumarin 7-amide + H2O -> 7-amino-4-methylcoumarin + Ac-Nle-YKK; Ac-Nle-YKR 4-methylcoumarin 7-amide + H2O -> 7-amino-4-methylcoumarin + Ac-Nle-YKR; Ac-norvaline-YKK 4-methylcoumarin 7-amide + H2O -> 7-amino-4-methylcoumarin + Ac-norvaline-YKK; Ac-Pro-Met-Tyr-Lys-Arg 4-methylcoumarin 7-amide + H2O -> 7-amino-4-methylcoumarin + Ac-Pro-Met-Tyr-Lys-Arg; Ac-RYKK 4-methylcoumarin 7-amide + H2O -> 7-amino-4-methylcoumarin + Ac-RYKK; Ac-VYKK 4-methylcoumarin 7-amide + H2O -> 7-amino-4-methylcoumarin + Ac-VYKK; exhibits optimal activity toward substrates with Lys or Arg at P2 and Arg at P1, also recognizes P4, with dual specificity for aliphatic and basic residues; t-butyloxycarbonyl-EKK 4-methylcoumarin 7-amide + H2O -> 7-amino-4-methylcoumarin + t-butyloxycarbonyl-EKK; t-butyloxycarbonyl-QGR 4-methylcoumarin 7-amide + H2O -> 7-amino-4-methylcoumarin + t-butyloxycarbonyl-QGR
KM: 0.001 mM for Ac-Nle-YKR 4-methylcoumarin 7-amide (pH 7.0, 21°C); 0.038 mM for Ac-Nle-YKK 4-methylcoumarin 7-amide (pH 7.0, 21°C); 0.32 mM for t-butyloxycarbonyl-QGR 4-methylcoumarin 7-amide (pH 7.0, 21°C); 0.35 mM for Ac-AYKK 4-methylcoumarin 7-amide (pH 7.0, 21°C)
kcat: 11.4 s-1 for t-butyloxycarbonyl-EKK 4-methylcoumarin 7-amide (pH 7.0, 21°C); 21.6 s-1 for Ac-AYKK 4-methylcoumarin 7-amide (pH 7.0, 21°C); 300 s-1 for Ac-Nle-YKK 4-methylcoumarin 7-amide (pH 7.0, 21°C); 366 s-1 for t-butyloxycarbonyl-QGR 4-methylcoumarin 7-amide (pH 7.0, 21°C); 3000 s-1 for Ac-Nle-YKR 4-methylcoumarin 7-amide (pH 7.0, 21°C)
Names used: proprotein processing protease

Rockwell, N.C.; Fuller, R.S. Direct measurement of acylenzyme hydrolysis demonstrates rate-limiting deacylation in cleavage of physiological sequences by the processing protease Kex2 (2001), Biochemistry, 40, 3657-3665.
Organisms: Saccharomyces cerevisiae
Protein: yeast
Natural substrates and products: pro-alpha-mating factor + H2O -> alpha-mating factor + ? (mating pheromone precursor, physiological substrate)
Substrates and products: Ac-Nle-Tyr-Lys-Arg 4-methylcoumarin 7-amide + H2O -> 7-amino-4-methylcoumarin + Ac-Nle-Tyr-Lys-Arg-COOH; Ac-Pro-Met-Tyr-Lys-Arg 4-methylcoumarin 7-amide + H2O -> 7-amino-4-methylcoumarin + ?; Arg-Lys(DABCYL)-Nle-Tyr-Lys-Arg-Glu-Ala-Glu-Ala-Glu(EDANS)-Arg + H2O -> Arg-Lys(DABCYL)-Nle-Tyr-Lys-Arg + Glu-Ala-Glu-Ala-Glu(EDANS)-Arg; Arg-Lys(DABCYL)-Nle-Tyr-Lys-Lys-Glu-Ala-Glu-Ala-Glu(EDANS)-Arg + H2O -> Arg-Lys(DABCYL)-Nle-Tyr-Lys-Lys + Glu-Ala-Glu-Ala-Glu(EDANS)-Arg; D-Ac-Nle-Tyr-Lys-Arg 4-methylcoumarin 7-amide + H2O -> ?; pro-alpha-mating factor + H2O -> alpha-mating factor + ?
KM: 0.001 mM for D-Ac-Nle-Tyr-Lys-Arg 4-methylcoumarin 7-amide (pH 7.0, 37°C, in natural abundance H2O); 0.001 mM for Ac-Nle-Tyr-Lys-Arg 4-methylcoumarin 7-amide (pH 7.0, 37°C, in natural abundance H2O)
kcat: 2700 s-1 for Ac-Nle-Tyr-Lys-Arg 4-methylcoumarin 7-amide (pH 7.0, 37°C); 2940 s-1 for D-Ac-Nle-Tyr-Lys-Arg 4-methylcoumarin 7-amide (pH 7.0, 37°C)
Localisation: Golgi apparatus (trans Golgi network)

Holyoak, T.; Wilson, M.A.; Fenn, T.D.; Kettner, C.A.; Petsko, G.A.; Fuller, R.S.; Ringe, D. 2.4 A resolution crystal structure of the prototypical hormone-processing protease Kex2 in complex with an Ala-Lys-Arg boronic acid inhibitor (2003), Biochemistry, 42, 6709-6718.
Organisms: Saccharomyces cerevisiae
Protein: KEX2 (P13134) (yeast)
Metals and ions: Ca2+ (dependent); no effect with Mg2+, Mn2+, Co3+, and Fe3+
Inhibitors (-): Ala-Lys-Arg boronic acid
Localisation: membrane (transmembrane serine proteinase)
Crystal structure: crystallized by hanging drop method, in complex with an Ala-Lys-Arg boronic acid inhibitor, space group P6(5)22, a = b = 113.8 A, c = 370.2 A

Bessmertnaya, L.; Loiko, II; Goncharova, T.I.; Ivanov, N.V.; Rumsh, L.D.; Antonov, V.K. Specific cleavage of hybrid proteins by proteinase encoded by the KEX2 gene (1997), Biochemistry, 62, 850-857.
Organisms: Saccharomyces cerevisiae
Protein: yeast, strain X-2180, haploid cells
Natural substrates and products: transforming the precursors of biologically active agents into their functional forms, processing and conversion of prohormones
Substrates and products: Ac-Leu-Lys-Arg-p-nitroanilide + H2O -> ?; hydrolyzes peptides and proteins with basic amino acid pairs which are cleaved at the C-ends of their peptide bonds, cleaves specifically large recombinant proteins, for example a protein consisting of a gamma-interferon fragment linked to HIV1-proteinase via a Lys-Arg-containing peptide; Proinsulin + H2O -> Insulin + ? (cleaves human proinsulin at the peptide bond between Arg32 and Glu33)
Inhibitors (-): DFP; EDTA; HgCl2; human urine trypsin inhibitor (most potent inhibitor)
Localisation: Golgi apparatus; membrane (membrane-bound)
Molecular weight: 100000 Da (PAGE)
pH optimum: 7.5
pH range: 6-9

Suzuki, Y.; Ikeda, N.; Kataoka, E.; Ohsuye, K. Effect of amino acid substitution at the P3 and P4 subsites of fusion proteins on Kex2 protease activity (2000), Biotechnol. Appl. Biochem., 32, 53-60.
Organisms: Saccharomyces cerevisiae
Protein: yeast, strain X-2180, haploid cells
Natural substrates and products: generates peptide hormone by specific processing of propeptides; pro-alpha-mating factor + H2O -> alpha-mating factor + ?
Localisation: membrane (transmembrane serine proteinase)
pH optimum: 8
Purification: Kex2-660
Names used: Kex2-660

Liu, Z.X.; Fei, H.; Chi, C.W. Two engineered eglin c mutants potently and selectively inhibiting kexin or furin (2004), FEBS Lett., 556, 116-120.
Organisms: Saccharomyces cerevisiae
Protein: yeast
Inhibitors (-): eglin c mutant D42R; eglin c mutant L45R; eglin c mutant Tyr replaced with Glu at P4; eglin variant M1 RVTR; eglin variant M2 RVKR; eglin variant M3 RVTRDERY; eglin variant M4 RVTRDRRY; eglin variant M5 RVTRDLDY; eglin variant M6 RVTRDLRR; eglin variant M7 RVTRDLRE; eglin variant M8 RVTRDARY; no inhibition with eglin c mutant Arg replaced with Asp at P3
Ki: 0.00000003 mM for eglin c mutant Tyr replaced with Glu at P4 (pH 7.5, 37°C); 0.000000038 mM for eglin variant M2 RVKR (pH 7.5, 37°C); 0.000000128 mM for eglin variant M1 RVTR (pH 7.5, 37°C); 0.00000013 mM for eglin c mutant L45R (pH 7.5, 37°C); 0.00000013 mM for eglin c mutant D42R (pH 7.5, 37°C); 0.000000136 mM for eglin variant M8 RVTRDARY (pH 7.5, 37°C); 0.000000316 mM for eglin variant M3 RVTRDERY (pH 7.5, 37°C); 0.0000043 mM for eglin variant M5 RVTRDLDY (pH 7.5, 37°C); 0.0000267 mM for eglin variant M6 RVTRDLRR (pH 7.5, 37°C); 0.000039 mM for eglin variant M7 RVTRDLRE (pH 7.5, 37°C); 0.000089 mM for eglin variant M4 RVTRDRRY (pH 7.5, 37°C)
Localisation: Golgi apparatus (trans Golgi network)
Cloning: cloned and expressed in Pichia pastoris
Purification: recombinant enzyme

Rockwell, N.C.; Fuller, R.S. Differential utilization of enzyme-substrate interactions for acylation but not deacylation during the catalytic cycle of Kex2 protease (2001), J. Biol. Chem., 276, 38394-38399.
Organisms: Saccharomyces cerevisiae
Protein: yeast, strain X-2180, haploid cells
Natural substrates and products: carries out specific endoproteolytic cleavage of proprotein and prohormone precursors in the secretory pathway, hydrolyzes ester and amide substrates
Substrates and products: Ac-Ala-Tyr-Lys-Arg 4-methylcoumarin 7-amide + H2O -> 7-amino-4-methylcoumarin + ?; Ac-Ala-Tyr-Lys-Lys 4-methylcoumarin 7-amide + H2O -> 7-amino-4-methylcoumarin + ?; Ac-Nle-Tyr-Lys-Arg 4-methylcoumarin 7-amide + H2O -> 7-amino-4-methylcoumarin + Ac-Nle-Tyr-Lys-Arg-COOH; Ac-Nle-Tyr-Lys-Lys 4-methylcoumarin 7-amide + H2O -> 7-amino-4-methylcoumarin + ?; Ac-Nle-YKR 4-methylcoumarin 7-amide + H2O -> 7-amino-4-methylcoumarin + ?; benzyloxycarbonyl-Nle-Tyr-Lys-Arg 4-methylcoumarin 7-amide + H2O -> ?; benzyloxycarbonyl-Nle-YKR 4-methylcoumarin 7-amide + H2O -> ?

Han, H.E.; Rho, S.H.; Lee, Y.J.; Park, W.J. Engineering of Kex2 variants exhibiting altered substrate specificity (2005), Biochem. Biophys. Res. Commun., 337, 1102-1106.
Organisms: Saccharomyces cerevisiae
Substrates and products: wild-type, preference for positively charged residues at P2 position. Mutant D176G/D210A/D211S, preference for MR- over LR- or FR-containing substrates, which cannot be cleaved by wild-type
Localisation: Golgi apparatus
Variants: D176G/D210A/D211S (no preference for positively charged residues at P2 position, and S2 pocket is more solvent accessible, leading to preference for MR- over LR- or FR-containing substrates)

Holyoak, T.; Kettner, C.A.; Petsko, G.A.; Fuller, R.S.; Ringe, D. Structural basis for differences in substrate selectivity in Kex2 and furin protein convertases (2004), Biochemistry, 43, 2412-2421.
Organisms: Saccharomyces cerevisiae
Protein: secreted and soluble form
Reaction and mechanism: Cleavage of -Lys-Arg-/- and -Arg-Arg-/- bonds to process yeast alpha-factor pheromone and killer toxin precursors (catalytic residues are D175, H213, S385)
Activators (+): K+ (mechanism of activation)
Localisation: soluble
Crystal structure: in complex with Ac-Arg-Glu-Lys-Arg-peptidyl boronic acid inhibitor

Waechter, A.; Schwappach, B. The yeast CLC chloride channel is proteolytically processed by the furin-like protease Kex2p in the first extracellular loop (2005), FEBS Lett., 579, 1149-1153.
Organisms: Saccharomyces cerevisiae
Natural substrates and products: CLC chloride channel + H2O -> proteolytically processed CLC chloride channel (cleavage in first intracellular loop at residues K136/R137)

Rozan, L.; Krysan, D.J.; Rockwell, N.C.; Fuller, R.S. Plasticity of extended subsites facilitates divergent substrate recognition by Kex2 and furin (2004), J. Biol. Chem., 279, 35656-35663.
Organisms: Saccharomyces cerevisiae
Variants: E255I (significantly decreased recognition of P4Arg residue in a tetrapeptide substrate); T252D (increased recognition of Arg in P4 position, 14fold higher kcat/KM ratio for Arg than for Ala at position P6); T252D/Q283E (increased recognition of Arg in P4 position, 15fold higher kcat/KM ratio for Arg than for Ala at position P6)

Ugleholdt, R.; Poulsen, M.L.; Holst, P.J.; Irminger, J.C.; Orskov, C.; Pedersen, J.; Rosenkilde, M.M.; Zhu, X.; Steiner, D.F.; Holst, J.J. Prohormone convertase 1/3 is essential for processing of the glucose-dependent insulinotropic polypeptide precursor (2006), J. Biol. Chem., 281, 11050-11057.
Organisms: Mus musculus, Rattus norvegicus
Substrates and products: proGIP + H2O -> GIP [Mus musculus, Rattus norvegicus]
Source tissue: AtT-20 cell (expresses high levels of endogenous PC1/3) [Mus musculus]; intestine (co-localization of GIP and PC1/3) [Mus musculus]; alpha-TC1.9 cells do not express PC1/3 [Mus musculus]; GH4 cell expresses low levels of PC1/3 [Rattus norvegicus]; pancreatic islet [Mus musculus, Rattus norvegicus]
Variants: PC1/3-deficient mice show severely impaired processing to GIP [Mus musculus]
Cloning: adenovirus construct expressing PC1/3 [Mus musculus]; GH4 cells co-transfected with preproGIP and PC1/3 [Rattus norvegicus]
Application: degradation (PC1/3 is essential and sufficient for the production of the intestinal incretin hormone GIP) [Mus musculus]
Names used: PC 1/3 [Mus musculus, Rattus norvegicus]; prohormone convertase 1/3 [Mus musculus, Rattus norvegicus]

Rabah, N.; Gauthier, D.; Dikeakos, J.D.; Reudelhuber, T.L.; Lazure, C. The C-terminal region of the proprotein convertase 1/3 (PC1/3) exerts a bimodal regulation of the enzyme activity in vitro (2007), FEBS J., 274, 3482-3491.
Organisms: Mus musculus
Substrates and products: CT-peptide is not cleaved by enzymatically active PC1/3; pGlu-Arg-Thr-Lys-Arg-4-methylcoumaryl-7-amide + H2O -> 7-amino-4-methylcoumarin
Metals and ions: Ca2+
Activators (+): CT-peptide (increases PC1/3 activity at low concentrations (nanomol). PC1/3, through its various domains, is capable of controlling its enzymatic activity in all regions of the cell that it encounters. Activation of PC1/3 by 5 nanomol CT-peptide is the same in the presence or absence of propeptide)
Inhibitors (-): CT-peptide (decreases PC1/3 activity at high concentrations (micromol)); propeptide (addition of purified recombinant propeptide (20 nanomol) to PC1/3 enzymatic reaction leads to a 50% reduction in enzymatic activity. In the presence of 5 nanomol CT-peptide and 20 nanomol propeptide, inhibition is reduced to 35%)
Ki: 0.002 mM for CT-peptide
Molecular weight: 17640 Da (mass spectrometry analysis)
Cloning: recombinant PC1/3 produced using the baculovirus expression system in Sf-9 insect cells or through intracoelemic injection in insect larvae
Names used: PC1/3; proprotein convertase 1/3

Mayer, G.; Hamelin, J.; Asselin, M.; Pasquato, A.; Marcinkiewicz, E.; Tang, M.; Tabibzadeh, S.; Seidah, N.G. The regulated cell surface zymogen activation of the proprotein convertase PC5A directs the processing of its secretory substrates (2008), J. Biol. Chem., 283, 2373-2384.
Organisms: Homo sapiens
Inhibitors (-): PC5A inactivates PCSK9 via direct and indirect cleavages. PC5A, furin, or ADAMTS-4, but not ADAMTS-5, generate a 34-kDa PCSK9 product; TIMP-3 (completely abolishes the production of the 34-kDa PCSK9 product)
Variants: DeltaN218 (in COS-1 cells only apparent upon co-expression of PC5A. Untreated Y1 cells secrete PCSK9-DeltaN218, stimulation with 8-Br-cAMP increases the level and especially that of the 34-kDa PCSK9 product); R218S (noncleavable mutant); R469W (natural mutation, cannot modify the ability of PC5A to produce the 34-kDa PCSK9 product in HEK293 cells); R496W (natural mutation, cannot modify the ability of PC5A to produce the 34-kDa PCSK9 product in HEK293 cells)
Cloning: expressed in HEK-293 cells, COS-1 cells or Y1 cells
Names used: PCSK9

Serviene, E.; Cepononyte, S.; Lebionka, A.; Melvydas, V. Influence of Kex1p and Kex2p proteases on the function of Saccharomyces cerevisiae K2 preprotoxin (2007), Biologija (Vilnius), 53, 35-38.
Organisms: Saccharomyces cerevisiae
Variants: deficiency of Kex2p endopeptidase completely removes K2 killing ability. Deficiency in Kex2p protease compromises the protein-dependent immunity function, and Deltakex2 transformants fail to display full resistance. They are sensitive to K2 toxins produced by wild-type K2 killer strains and only resistant to their own toxin
Cloning: transformation of the single-gene deletion strain Deltakex2 with pYEX12 plasmid
Application: requirement of both Kex1p and Kex2p peptidases for functional K2 toxin production
Names used: Kex2p

Heiman, M.G.; Engel, A.; Walter, P. The Golgi-resident protease Kex2 acts in conjunction with Prm1 to facilitate cell fusion during yeast mating (2007), J. Cell Biol., 176, 209-222.
Organisms: Lachancea kluyveri
Substrates and products: Prm2 -> ?; Ykl077w -> ?
Localisation: Golgi apparatus
Variants: Deltakex2 strongly enhances the cell fusion defect of Prm1-deficient mating pairs and causes a mild fusion defect in otherwise wild-type mating pairs. Deltakex2 and Deltakex1 fusion defects are suppressed by osmotic support. MATalpha/Deltakex2/Deltaprm1 mutant is sterile. A MATa/Deltakex2/Deltaprm1 mutant mates efficiently to a wild-type partner but poorly to a Deltaprm1 partner. Loss of KEX2 in the MATa partner alone decreases fusion by 15% compared with wild-type. Deltakex2 mutation produces a much stronger effect when placed in trans rather than in cis to the Deltaprm1 mutation. Severe cell wall defects in Deltakex2 mutant cells. Deltakex2 mutants produce cytoplasmic blebs embedded in the cell wall
Application: molecular biology (role of Kex2 during cell fusion. Kex2 may promote cell fusion by proteolytically processing substrates that act in parallel to Prm1 as an alternative fusion machine, as cell wall components, or both)
Names used: Kex2

Billova, S.; Galanopoulou, A.S.; Seidah, N.G.; Qiu, X.; Kumar, U. Immunohistochemical expression and colocalization of somatostatin, carboxypeptidase-E and prohormone convertases 1 and 2 in rat brain (2007), Neuroscience, 147, 403-418.
Organisms: Rattus norvegicus
Protein: adult male Sprague-Dawley rats
Localisation: cytoplasm (PC1 in striatum)
Source tissue: brain; cerebral cortex (mild expression of PC1 and moderate expression of PC2. PC1 and PC2 in cerebral cortex colocalizes in pyramidal and non-pyramidal neurons with carboxypeptidase-E and somatostatin); hippocampus (weak expression of PC1 in CA1, CA2 and CA3 regions and nerve fibers. Moderate expression of PC2 in CA1, CA2 and CA3 regions and mild expression in nerve fibers. Colocalization of PC1 and PC2 with carboxypeptidase-E and somatostatin mostly selectively and preferentially in interneurons); mild expression of PC1 and strong expression of PC2 in striatum. Colocalization of PC1 and PC2 with carboxypeptidase-E and somatostatin mostly selectively and preferentially in interneurons of the striatum; neuron
Subunits: x * 87000, PC1, SDS-PAGE. x * 75000, proPC2, SDS-PAGE. x * 68000, mature PC2, SDS-PAGE
Molecular weight: 68000 Da (x * 87000, PC1, SDS-PAGE. x * 75000, proPC2, SDS-PAGE. x * 68000, mature PC2, SDS-PAGE); 75000 Da (x * 87000, PC1, SDS-PAGE. x * 75000, proPC2, SDS-PAGE. x * 68000, mature PC2, SDS-PAGE); 87000 Da (x * 87000, PC1, SDS-PAGE. x * 75000, proPC2, SDS-PAGE. x * 68000, mature PC2, SDS-PAGE)
Names used: PC1; PC2; prohormone convertase 1; prohormone convertase 2

Thacker, C.; Sheps, J.A.; Rose, A.M. Caenorhabditis elegans dpy-5 is a cuticle procollagen processed by a proprotein convertase (2006), Cell. Mol. Life Sci., 63, 1193-1204.
Organisms: Caenorhabditis elegans
Substrates and products: Dpy-5 procollagen + H2O -> (not stated)
Inhibitors (-): Dpy-5 suppresses the adult-specific blistering by BLI-4. Dpy-5 dominant suppression of the BLI-4 phenotype differs between the sexes, being incomplete in males
Application: degradation Dpy-5 procollagen requires processing by BLI-4 for normal cuticle production
Names used: BLI-4

Alborn, W.E.; Cao, G.; Careskey, H.E.; Qian, Y.W.; Subramaniam, D.R.; Davies, J.; Conner, E.M.; Konrad, R.J. Serum proprotein convertase subtilisin kexin type 9 is correlated directly with serum LDL cholesterol (2007), Clin. Chem., 53, 1814-1819.
Organisms: Homo sapiens
Source tissue: serum (concentrations of PCSK9 in serum vary considerably from person to person)
Storage: -70°C
Cloning: overexpressed in HEK-293 cells
Purification: by Ni-nitriloacetic acid and size-exclusion chromatography, more than 95% pure
Application: medicine (circulating concentrations of human PCSK9 are directly correlated with LDL and total cholesterol concentrations. PCSK9 is likely not associated with specific lipoprotein particles. Assay providing a means to tailor PCSK9-inhibitor therapy to patients most likely to respond to and benefit from pharmacologic inhibition of PCSK9)
Names used: PCSK9; proprotein convertase subtilisin kexin type 9

Schmidt, R.J.; Zhang, Y.; Zhao, Y.; Qian, Y.W.; Wang, H.; Lin, A.; Ehsani, M.E.; Yu, X.; Wang, G.; Singh, J.; Su, E.W.; Li, S.; Konrad, R.J.; Cao, G. A novel splicing variant of proprotein convertase subtilisin/kexin type 9 (2008), DNA Cell Biol., 27, 183-189.
Organisms: Homo sapiens
Inhibitors (-): splicing variant of PCSK9 has no specific effect impacting wild-type PCSK9 function
Source tissue: intestine; liver (highest level of expression)
Variants: A443T (is expressed, processed, and secreted normally, and reduces cellular LDL uptake in a concentration-dependent like the wild-type); splicing variant of PCSK9 with an in-frame deletion of the eighth exon of 58 amino acids. Expressed in multiple tissues, including liver, small intestine, prostate, uterus, brain, and adipose tissue. Unlike wild-type PCSK9, which is secreted, the splicing variant expressed in HEK-293 cells fails to process the prosegment intracellularly and thus is not secreted into the medium. Splicing variant does not change the LDLR protein levels; N425S (is expressed, processed, and secreted normally, and reduces cellular LDL uptake in a concentration-dependent like the wild-type)
Molecular weight: 64000 Da (mature form of wild-type PCSK9, Western blot analysis)
Storage: -80°C
Cloning: cDNAs encoding full-length PCSK9 splicing variant or mutants inserted into a modified pJB02 vector with a C-terminal Flag-HIS6 or HIS6 tag, respectively. The resulting constructs used for transient transfection of HEK-293 cells
Purification: on Ni-NTA resin
Names used: PCSK9; proprotein convertase subtilisin/kexin type 9